ERLEC1: pathway-derived functional interactions
Reactome functional interaction network. Organism: Homo sapiens.

- ERLEC1 acts on [catalysis, same complex, shared input] RPS27A, UBA52, UBB, UBC.
- ERLEC1 is functionally linked, without direction, to [same complex, shared input] CFTR, DERL2, SEL1L, SHH, SYVN1, VCP.
- ERLEC1 is functionally linked, without direction, to [same complex] DERL1, ERLIN1, ERLIN2, RNF185, RNF5.